A pathway curated in 5 organisms.

Members:
- Aklavinone 12-hydroxylase DnrF (EC 1.14.13.180), 2 proteins: aklavinone + NADPH + O2 + H(+) = epsilon-rhodomycinone + NADP(+) + H2O
- Aklanonic acid methyltransferase DnrC (EC 2.1.1.288), 1 protein: aklanonate + S-adenosyl-L-methionine = methyl aklanonate + S-adenosyl-L-homocysteine
- Aklanonic acid methyl ester cyclase DnrD (EC 5.5.1.23), 1 protein: methyl aklanonate = aklaviketone
- Anthracycline acyl carrier protein DpsG, 1 protein
- Anthracycline acyl carrier protein DauA, 1 protein
- Aklanonic acid methyltransferase DauC (EC 2.1.1.288), 1 protein: aklanonate + S-adenosyl-L-methionine = methyl aklanonate + S-adenosyl-L-homocysteine
- Aklanonic acid methyl ester cyclase DauD (EC 5.5.1.23), 1 protein: methyl aklanonate = aklaviketone
- Aklaviketone reductase DauE (EC 1.1.1.362), 1 protein: aklavinone + NADP(+) = aklaviketone + NADPH + 2 H(+)
- Aklanonic acid methyl ester cyclase AcmA (EC 5.5.1.23), 1 protein: methyl aklanonate = aklaviketone
- Aclacinomycin 10-hydroxylase RdmB (EC 4.1.1.-, 2.1.1.-), 1 protein: 15-demethylaclacinomycin T + AH2 + O2 = 10-decarboxymethylaclacinomycin T + A + CO2 + H2O; 10-carboxy-13-deoxycarminomycin + AH2 + O2 + H(+) = 10-hydroxy-13-deoxycarminomycin + A + CO2 + H2O; 10-hydroxy-13-deoxycarminomycin + S-adenosyl-L-methionine = 10-hydroxy-13-deoxydaunorubicin + S-adenosyl-L-homocysteine + H(+)
- Aklavinone 12-hydroxylase RdmE (EC 1.14.13.180), 1 protein: aklavinone + NADPH + O2 + H(+) = epsilon-rhodomycinone + NADP(+) + H2O

Pathway: rhodomycin biosynthesis (antibiotic biosynthesis).
